Caption: An overview of the role of Sfp1 in the cellular stress response induced by LL-37. Based on the findings of previous studies and this study, LL-37 targets cell wall components and causes cell wall remodeling. Consequently, LL-37 activates the Mkc1 MAP kinase signaling pathway to maintain cell wall integrity (CWI). LL-37 also triggers the UPR pathway to adapt and respond to ER stress conditions. Moreover, LL-37 likely induces ER-derived ROS accumulation to cause oxidative stress and affects ER-related protein secretion. Interestingly, analyses of deletion of the SFP1 gene further correlated the role of the transcription factor Sfp1 in cell wall maintenance, ER homeostasis and oxidative stress response upon LL-37 treatment. OSR genes: oxidative stress responsive genes.
Paper: Candida albicans Sfp1 Is Involved in the Cell Wall and Endoplasmic Reticulum Stress Responses Induced by Human Antimicrobial Peptide LL-37. Chun-Min Hsu, et al. Int J Mol Sci. 2021 Oct;22(19):10633. PMC8508991, F8
Pathway figure: Candida albicans Sfp1 Is Involved in the Cell Wall and Endoplasmic Reticulum Stress Responses Induced by Human Antimicrobial Peptide LL-37
